Organism: Clostridium botulinum (strain Alaska E43 / Type E3)

Sub-pathway: D-ribose 5-phosphate from beta-D-ribopyranose
Step 1 of 2: D-ribose pyranase, gene rbsD (CLH_1440), UniProt B2UZT8, EC 5.4.99.62
  beta-D-ribopyranose = beta-D-ribofuranose [RHEA:25432]
  Location: Cytoplasm
  Evidence for the pathway: by sequence model

Pathway: D-ribose degradation (carbohydrate metabolism) in Clostridium botulinum (strain Alaska E43 / Type E3).
